Relations of Homo sapiens MIR3667HG in Comparative Toxicogenomics Database, through Pathway Commons

MIR3667HG is affected by 4,4'-sulfonyldiphenol [PMID 31601247]; Aflatoxin B2 alpha [PMID 30157460]; Arsenic [PMID 25304211]; aflatoxin B1 [PMID 30157460]; benzo[a]pyrene [PMID 30157460]; benzo[e]pyrene [PMID 30157460]; endosulfan [PMID 26722802]; methapyrilene [PMID 30157460]; pentanal [PMID 26079696]; valproic acid [PMID 29154799].